Reaction: L-lysine (MNXM1364268) + Carboxylate (MNXM739615) = an N(6)-acyl-L-lysine (MNXM5227) + H2O (WATER)
Not balanced or not checked.

The same reaction in each source database:
- KEGG: N6-Acyl-L-lysine + H2O <=> Carboxylate + L-Lysine

Names: N6-acyl-L-lysine amidohydrolase; acyl-lysine deacylase
EC numbers: 3.5.1.17 (acyl-lysine deacylase)
Source identifiers: KEGG R00545
MetaNetX MNXR146962
